myo-inositol degradation II

Source: MetaCyc pathway diagram

Identifier: PWY-7241

Processes:
1. NAD+ + myo-inositol <=> NADH + H+ + scyllo-inosose
   catalysed by: IolG; IolG (inhibited by 1-keto-D-chiro-inositol)
2. scyllo-inosose + NAD+ => H+ + NADH + 3-dehydro scyllo-inosose
   catalysed by: IolM
3. H2O + 3-dehydro scyllo-inosose => H+ + 5-dehydro-L-gluconate
   catalysed by: IolN
4. 5-dehydro-L-gluconate => D-tagaturonate
   catalysed by: IolO
5. D-tagaturonate => D-fructuronate
   catalysed by: UxaE
